LTBR: innate immunity interactions
Curated in InnateDB. Organism: Homo sapiens.

- Complex of 3 interactors (physical association). coimmunoprecipitation, T cell, PMID 8171323
- Complex of 6 interactors (physical association). anti tag coimmunoprecipitation, monocyte, histiocytic lymphoma cell, PMID 12571250
- DIABLO interacts with LTBR (physical association). anti tag coimmunoprecipitation, embryonic kidney cell line, PMID 12571250; affinity chromatography technology, PMID 12571250
- LTBR interacts with BIRC2 (physical association). anti tag coimmunoprecipitation, embryonic kidney cell line, PMID 12571250
- LTBR interacts with CHUK (physical association). coimmunoprecipitation, epithelial cell, cervical cancer cell line, PMID 15743811
- LTBR interacts with IKBKB (physical association). coimmunoprecipitation, epithelial cell, cervical cancer cell line, PMID 15743811
- LTBR interacts with TRAF2 (physical association). pull down, embryonic kidney cell line, PMID 14517219; coimmunoprecipitation, epithelial cell, cervical cancer cell line, PMID 15743811; anti tag coimmunoprecipitation, embryonic kidney cell line, PMID 12571250; affinity chromatography technology, PMID 20732415; affinity chromatography technology, PMID 20348096
- LTBR interacts with TRAF3 (physical association). pull down, embryonic kidney cell line, PMID 14517219; anti tag coimmunoprecipitation, epithelial cell, colonic adenocarcinoma cell line, PMID 10753918; coimmunoprecipitation, epithelial cell, cervical cancer cell line, PMID 15743811; anti tag coimmunoprecipitation, embryonic kidney cell line, PMID 12571250; coimmunoprecipitation, PMID 9122217; affinity chromatography technology, PMID 9122217; affinity chromatography technology, PMID 9388227; affinity chromatography technology, PMID 20348096
- LTBR interacts with TRAF5 (physical association). pull down, embryonic kidney cell line, PMID 14517219
- LTBR physically associates with LTBR (physical association). pull down, epithelial cell, cervical cancer cell line, PMID 14517219; affinity chromatography technology, PMID 20732415
- TRAF3 physically interacts with LTBR (physical interaction). anti tag coimmunoprecipitation, kidney cell line, PMID 9388227; pull down, PMID 9162022; coimmunoprecipitation, PMID 12571250; pull down, PMID 7859281; pull down, PMID 9388227; pull down, PMID 14517219